Possible Homo sapiens genes, matched automatically to the figure's text: PER3, PER2, PTEN, TSC1, BAD, APC, EBP, CYC1, CD46, CDK2, ATM, ATR, HEY, OASL
Possible Mus musculus genes, matched automatically to the figure's text: Per3, Per2, Pten, Tsc1, Bad, Apc, tor, Ebp, ci, Cycl, Cyc1, cy, Cd46, Cdk2, Atm, Atr

Caption: Human papillomavirus infection signal pathway regulated by MAP mutations of NSCLC patients (DAVID). DAVID, Database for Annotation, Visualization, and Integrated Discovery; MAP, microtubule-associated protein; NSCLC, non-small cell lung cancer.
Paper: Expression of Microtubule-Associated Proteins in Relation to Prognosis and Efficacy of Immunotherapy in Non-Small Cell Lung Cancer. Jieyan Luo, et al. Front Oncol. 2021;11:680402. PMC8517487, F10
Pathway figure: Expression of Microtubule-Associated Proteins in Relation to Prognosis and Efficacy of Immunotherapy in Non-Small Cell Lung Cancer
